PCDHB14 (Homo sapiens): relations recorded in Comparative Toxicogenomics Database
Gene-to-gene relations here were derived automatically, often by joining two papers through a shared chemical. They need not mean that one gene acts on the other.

PCDHB14 has its expression controlled by NOG [PMID 27188386]; PPARA [PMID 19710929].
PCDHB14 is affected by 17beta-estradiol [PMID 31614463]; 5-azacytidine [PMID 20823114]; Delta(9)-tetrahydrocannabinol [PMID 18454173]; N(alpha)-methyl-L-tryptophan [PMID 31054353]; aflatoxin B1 [PMID 20106945, 27153756]; all-trans-retinoic acid [PMID 23724009]; benzo[a]pyrene [PMID 27901495]; bisphenol A [PMID 22576693, 25181051, 29275510]; cyclosporin A [PMID 20106945]; dorsomorphin [PMID 27188386]; doxorubicin [PMID 29803840]; entinostat [PMID 26272509, 27188386]; formaldehyde [PMID 23649840]; mancozeb [PMID 33396126]; methylmercury chloride [PMID 28001369]; panobinostat [PMID 26272509, 27188386]; pirinixic acid [PMID 19710929]; sodium arsenite [PMID 34032870, 37682722]; sunitinib [PMID 31533062]; trichostatin A [PMID 24935251, 26272509, 27188386]; valproic acid [PMID 26272509, 27188386, 28001369]; vorinostat [PMID 27188386]; zinc sulfate [PMID 16330358].